Drug: Trimethoprim sulfate (USP)
KEGG drug D06236

Properties
- Formula: (C14H18N4O3)2. H2SO4
- Exact mass: 678.2432
- Mol weight: 678.72

Efficacy
- Antibacterial, Folic acid biosynthesis inhibitor

Targets
- dihydrofolate reductase

Pathways of the targets
- One carbon pool by folate (ko00670)
- Folate biosynthesis (ko00790)

Interactions
- CYP inhibition: CYP2C8

Class
- Antibacterial
- DG01581  Trimethoprim antibacterial
- Metabolizing enzyme inhibitor
- DG01641  CYP2C8 inhibitor

Classification
- Anatomical Therapeutic Chemical (ATC) classification > J ANTIINFECTIVES FOR SYSTEMIC USE > J01 ANTIBACTERIALS FOR SYSTEMIC USE > J01E SULFONAMIDES AND TRIMETHOPRIM > J01EA Trimethoprim and derivatives > J01EA01 Trimethoprim
- Drug groups > Antibacterial > DG01581  Trimethoprim antibacterial > DG00595  Trimethoprim
- Drug groups > Metabolizing enzyme inhibitor > DG01641  CYP2C8 inhibitor > DG00595  Trimethoprim
- Antimicrobials > Antibacterials > Folic acid biosynthesis inhibitor > Trimethoprim
- Drug metabolizing enzymes and transporters [br08309.html] > Drug metabolizing enzymes

Comment
- ATC code: J01EA01
- Chemical structure group: DG00595
- Product (DG00595): D00145<US>
- Product (mixture): D11086<US>

Cross-references
- CAS: 56585-33-2
- PubChem: 47207894
- LigandBox: D06236
